selenomethylselenocysteine
Rattus norvegicus, Comparative Toxicogenomics Database, MeSH C002979

Selenomethylselenocysteine results in decreased expression of mRNA:
- Abcc4, Ar, Dhcr24 (PMID 19025659)
- Bmal1 (PMID 19122877)
- Ccnd1 (PMID 19276161)

Selenomethylselenocysteine results in increased expression of mRNA:
- Cry2, Dbp, Per2, Per3 (PMID 19122877)

Selenomethylselenocysteine results in decreased expression of protein:
- Bcl2, Ccna2, Ccnd1 (PMID 11396176)

Selenomethylselenocysteine results in increased expression of protein:
- Cdkn1b (PMID 11396176)

Selenomethylselenocysteine results in increased phosphorylation of protein:
- Jun (PMID 19276161)

Interactions in context:
- Isoflavones promotes the reaction [selenomethylselenocysteine results in decreased expression of ABCC4 mRNA] (PMID 19025659)
- [selenomethylselenocysteine co-treated with Isoflavones] results in decreased activity of SRD5A1 protein (PMID 19025659)
